Caption: Overview of the coronavirus (CoV) replicative cycle. After the CoV binds to its specific host cell receptor, the virus enters the cell by receptor-mediated endocytosis (1), and the genomic RNA is released into the cytosol (2); the latter is a result of the fusion of the endosomal and viral membranes. Next, translation of the viral genome yields the pp1a and pp1ab replicase polyproteins 1a and 1ab (pp1a and pp1ab) (3). Numerous internal proteases then cleave the polyproteins, and the resultant viral non-structural proteins (nsps) assemble into an replication-transcription complexes (RTCs) that engages in minus-strand RNA synthesis (4). During this step, both full-length and subgenomic (sg)-minus strand RNA are produced; the sg-minus strand RNA is then used as templates in the synthesis of the sg mRNAs which are needed to express the CoV structural and accessory protein genes (5,6). Ultimately, the (full-length) genomic RNA is encapsidated by multiple copies of the N protein and meets the structural proteins at the endoplasmic reticulum (ER)-Golgi intermediate compartment (ERGIC) and become enveloped by budding from smooth intracellular membranes (7,8). Finally, the new virions leave the cell by following the exocytic pathway (9) () (created with BioRender.com).
Paper: Pathogenic Human Coronaviruses. Dewald Schoeman, et al. Reference Module in Biomedical Sciences. 2021 :B978-0-12-818731-9.00052-5. PMC7872504, F7
Pathway figure: Coronavirus (CoV) replicative cycle
